Enzyme: Kdo2-lipid IVA palmitoleoyltransferase
EC 2.3.1.242
Class: Transferases > Acyltransferases > Transferring groups other than aminoacyl groups
Systematic name: (9Z)-hexadec-9-enoyl-[acyl-carrier protein]:Kdo2-lipid IVA O-palmitoleoyltransferase
Also called: LpxP; palmitoleoyl-acyl carrier protein-dependent acyltransferase; cold-induced palmitoleoyl transferase; palmitoleoyl-[acyl-carrier protein]:Kdo2-lipid IVA O-palmitoleoyltransferase; (Kdo)2-lipid IVA palmitoleoyltransferase; alpha-Kdo-(2->4)-alpha-(2->6)-lipid IVA palmitoleoyltransferase

## Reaction
* a (9Z)-hexadec-9-enoyl-[acyl-carrier protein] + Kdo2-lipid IVA = (9Z)-hexadec-9-enoyl-Kdo2-lipid IVA + an [acyl-carrier protein]

## Reactions in KEGG
* Hexadecenoyl-[acyl-carrier protein] + KDO2-lipid IVA <=> (9Z)-Hexadec-9-enoyl-KDO2-lipid IV(A) + Acyl-carrier protein (R10906)

## Substrates
* (9Z)-hexadec-9-enoyl-[acyl-carrier protein]; Kdo2-lipid IVA

## Products
* (9Z)-hexadec-9-enoyl-Kdo2-lipid IVA; [acyl-carrier protein]

## Pathways
* Lipopolysaccharide biosynthesis (map00540)

## Comment
* The enzyme, characterized from the bacterium Escherichia coli, is induced upon cold shock and is involved in the formation of a cold-adapted variant of the outer membrane glycolipid lipid A.

## Orthologs
* KDO2-lipid IV(A) palmitoleoyltransferase (lpxP, K12974): E. coli lpxP

## History
* EC 2.3.1.242 created 2014

## References
* Carty SM et al. Effect of cold shock on lipid A biosynthesis in Escherichia coli. Induction At 12 degrees C of an acyltransferase specific for palmitoleoyl-acyl carrier protein. J Biol Chem 274:9677-85 (1999) PMID:10092655
* Vorachek-Warren MK et al. An Escherichia coli mutant lacking the cold shock-induced palmitoleoyltransferase of lipid A biosynthesis: absence of unsaturated acyl chains and antibiotic hypersensitivity at 12 degrees C. J Biol Chem 277:14186-93 (2002) PMID:11830594
